Regulon: ZCF8 regulon (part 1 of 2)
Species: Candida albicans SC5314
Database: YEASTRACT+
Systematic name: C3_01330W_A
Product: Zcf8p
Targets: 3727 genes: 48 with DNA binding evidence, 3716 with expression evidence, 37 with both
Sign: positive means that the factor raises the gene's expression

ChIP-seq (direct evidence; PMID 34781731). Strain SC5314. Condition: YPD broth overnight at 30.C. Genes bound (48):
AAF1, BRG1, C1_10840C_A, C1_10850W_A, C1_13130C_A, C1_14160W_A, C2_02550C_A, C2_03950W_A, C4_03050C_A, C4_03690C_A, C4_03700W_A, C6_01300W_A, C6_02680W_A, C6_03600C_A, C7_00430W_A, C7_01440W_A, CRZ2, CR_02630C_A, DAL52, DAL8, DEF1, FRP5, GUT2, HGT7, HSP60,
ISU1, MDR1, NRG1, PAM16, QDR3, RFG1, RHB1, RMT2, SMD3, SSA2, TCC1, TEC1, TYE7, WOR1, WOR4, ZCF20, ZCF8, ZRT2, C7_01770W_A, C5_01120W_A, C1_13150W_A, C2_02560W_A, C3_07720C_A

Microarray analysis - wt vs TF mutant (indirect evidence; PMID 22359502). Strain SC5314. Condition: Spider medium. Genes positively regulated (10):
ALS1, AOX2, CRH11, CR_08260C_A, HWP2, PGA12, PGA19, PGA30, PGA49, UEC1

Microarray analysis - WT vs TF Deletion (indirect evidence; PMID 22359502). Strain DAY185. Condition: Grown from overnight YPD cultures and inoculated into 50 ml Spider medium at OD 0.2 for 8 hours at 37°C with 220-rpm agitation. Transcription factor gene deletion. Genes negatively regulated (12):
ALS4, C1_11270W_A, C5_00040C_A, GSC1, MET10, PDR16, PGA1, PGA7, PLB5, RBR2, RBT5, ZCF8

Microarray analysis - wt vs TF mutant (indirect evidence; PMID 22359502). Strain SC5314. Condition: Spider medium. Genes negatively regulated (1):
PGA31

RNA-seq - wt vs TF mutant (indirect evidence; PMID 29069103). Strain SN152. Condition: Todd-Hewitt growth at 37.C for 24h. Genes positively regulated (2):
C6_01600W_A, C6_02080W_A

RNA-seq - wt vs TF mutant (indirect evidence; PMID 34781731). Strain SC5314. Condition: YNB without amino acids and ammonium sulfate, 5.5 h of incubation at 30.C. Genes negatively regulated (1):
C4_01330W_A

Microarray analysis - WT vs TF Deletion (indirect evidence; PMID 22359502). Strain DAY185. Condition: Grown from overnight YPD cultures and inoculated into 50 ml Spider medium at OD 0.2 for 8 hours at 37°C with 220-rpm agitation. Transcription factor gene deletion. Genes positively regulated (57):
ADH1, ADH5, ALS3, C1_05160C_A, C1_11320C_A, C1_11850W_A, C3_01540W_A, C4_03130W_A, C6_02200C_A, C6_03370W_A, C7_04320W_A, CAT1, CDR1, CHT2, CPH1, CPH2, DAK2, ECE1, ECM33, ECM331, EFG1, ERG1, EXG2, FGR23, GLK1,
GNP1, HGT6, HWP1, HYR1, IFE2, IFF6, IHD1, KIP4, MAE1, PFK2, PGA16, PGA34, PGA4, PGA54, PIN3, PLB4.5, RBT1, RNR22, SAP4, SAP5, SAP6, SOD5, SSK1, SSK2, SUN41,
UCF1, UGP1, UME6, UTR2, XYL2, YHB1, ZFU2

RNA-seq analysis - WT vs TF Deletion (indirect evidence; PMID 29069103). Strain SN250. Condition: Grown on Todd-Hewitt agar at 37°C for 24 h. Trancription factor gene deletion. Genes regulated, sign not stated (307):
ABP2, ACF2, ACH1, AHP1, ALA1, ALD5, ALG2, ALS2, ALS5, ALS9, AMO2, ANB1, ARC18, ARP4, ASR1, ASR2, ATG15, BMT4, C1_00270W_A, C1_00310W_A, C1_03150C_A, IFD1, C1_06000W_A, C1_07220W_A, C1_09210C_A,
C1_11320C_A, RIB7, C1_13130C_A, C1_14060W_A, C2_01160W_A, C2_03110W_A, C2_05770W_A, C2_07440C_A, C2_09420W_A, C2_10650W_A, C3_01950C_A, C3_03210W_A, C3_03370C_A, C3_03460C_A, C3_04210W_A, C3_05250C_A, C3_05460W_A, C3_06560W_A, C4_01230C_A, C4_01840C_A, C4_03050C_A, C4_03530W_A, C4_03680C_A, C4_03690C_A, C4_03700W_A,
C4_06710W_A, C5_00510W_A, DNF2, C5_03490C_A, C5_04470C_A, C5_04480C_A, C5_04980W_A, C6_00080C_A, C6_00090W_A, C6_00190W_A, C6_00210W_A, C6_00230W_A, C6_00240C_A, C6_00250W_A, C6_00270W_A, C6_00310W_A, C6_00360C_A, C6_00380C_A, C6_00390W_A, C6_00430C_A, C6_00500C_A, C6_00520W_A, C6_00540W_A, C6_00640C_A, C6_00680C_A,
C6_00690W_A, C6_00710W_A, C6_00760W_A, C6_00800C_A, C6_00810C_A, C6_00890W_A, C6_00900C_A, AIP5, C6_00930C_A, C6_01330C_A, C6_01370W_A, C6_01420C_A, C6_01450C_A, C6_01460C_A, C6_01750C_A, C6_01850W_A, C6_01890C_A, C6_01920C_A, C6_01950C_A, C6_01960W_A, C6_02020C_A, C6_02030C_A, C6_02090C_A, C6_02110W_A, C6_02150C_A,
C6_02160W_A, C6_02180W_A, C6_02190C_A, C6_02200C_A, C6_02230W_A, C6_02280W_A, C6_02310W_A, C6_02410W_A, C6_02450W_A, C6_02480W_A, C6_02490C_A, C6_02560W_A, C6_02640C_A, C6_02680W_A, C6_02790C_A, C6_02800W_A, C6_02930W_A, C6_02960W_A, C6_02990W_A, C6_03000C_A, C6_03040C_A, C6_03050C_A, C6_03150C_A, C6_03260W_A, C6_03300C_A,
C6_03310W_A, C6_03320W_A, C6_03330C_A, C6_03370W_A, C6_03380W_A, C6_03520C_A, C6_03540W_A, C6_03600C_A, C6_03780C_A, C6_03820C_A, C6_03880W_A, C6_03910C_A, C6_03950C_A, C6_03960W_A, C6_04070C_A, C6_04080W_A, C6_04100W_A, C6_04110W_A, C6_04180W_A, C6_04190C_A, C6_04260C_A, C6_04280W_A, C6_04450W_A, C6_04480C_A, C6_04560W_A,
C7_00430W_A, C7_03280C_A, CAN3, CAT1, CDC14, CDC37, CDC50, CHA1, CHC1, CIC1, CIP1, CIT1, COQ3, COX17, CRP1, CR_01440C_A, CR_02880W_A, CR_04730W_A, SLP3, CR_09930W_A, CR_10640W_A, CSH1, CTA1, CYC1, DAL52,
DBR1, DHH1, DNA2, DOG1, DPM2, DPP3, EBP1, ECM331, EXO84, FDH1, FET3, FET34, FGR17, FGR42, FLU1, GAL1, GAL10, GAL7, GCV2, GIT2, GLC3, GLE2, GPX2, GRE2, HAL21,
HAP41, HAT2, HET1, HGT17, HMX1, HNM1, HOC1, HSP30, HSP31, HSP60, HXK1, IDP2, IFD6, ILV5, INO1, IPK1, IPL1, IRO1, LIP4, LYS14, MCR1, MDL2, MDR1, MEP1, MIF2,
MRT4, MSB2, NAB3, NAG3, NAG6, NAT4, NIP7, NOG2, NOP5, NUP82, ORM1, OYE2, OYE23, PAD1, PBP2, PCK1, PEP3, PEX11, PEX7, PGA45, PGK1, PHO13, PHO84, PHO89, PMA1,
POL93, POP2, POX1, PSA2, PST3, QDR3, RAD18, RAD52, RAV2, RBE1, RBT4, RCN1, RHD1, RIM9, RNH1, RVS167, SAC6, SAP10, SAP5, SAR1, SBA1, SEC12, SEC20, SEC27, SEC5,
SEC8, SEC9, SHA3, SHE3, SKI8, SMF12, SNF4, SOD6, SPB1, SPO75, SRO77, STE23, STV1, SUC1, SUN41, SUR7, SWD3, TAR1, TEL1, TLO13, TOP1, TYE7, UGA1, UGA6, URA3,
VID27, VPS51, WOR3, WSC4, XOG1, YMX6, ZCF18

RNA-seq analysis - WT vs TF Deletion (indirect evidence; PMID 34781731). Strain SC5314. Condition: Grown in YNB medium at 30 ºC for 5.5h in a shaker with 220 rpm. Treated with nigericin and incubated for 30 min further. Transcription factor gene deletion. Genes negatively regulated (865):
AAF1, AAH1, ABP1, ACC1, ACO1, ACO2, ACP1, ACS2, ADAEC, ADE12, ADE17, ADE6, ADH2, ADH3, ADH5, ADR1, AGE3, AGO1, AIP2, ALI1, ALK6, ALT1, AMS1, AOX1, APR1,
ARC1, ARD, ARE2, ARG1, ARG3, ARG4, ARG5,6, ARG8, ARL3, ARO1, ARO2, ARO3, ARO4, ARO8, ARO80, ASN1, ASR1, ASR2, ATF1, ATG1, ATM1, ATP1, ATP2, ATP3, ATP4,
BAT22, BBC1, BDF1, BEM2, BGL2, BIO2, BIO32, BMH1, BNI1, BRE1, BUL1, BUL4, C1_00310W_A, C1_00880W_A, GAC1, C1_01220C_A, C1_01360C_A, C1_01460W_A, C1_01490W_A, C1_01530C_A, C1_01630W_A, C1_01710W_A, C1_01860W_A, C1_01890C_A, C1_01930W_A,
C1_02240W_A, C1_02320C_A, C1_02650W_A, RSC2, C1_02960C_A, C1_02970W_A, TCB3, C1_03120W_A, C1_03150C_A, C1_03360W_A, C1_03870C_A, C1_03940W_A, C1_04180W_A, C1_04200C_A, C1_05160C_A, C1_05520W_A, C1_05720W_A, C1_05890W_A, C1_05900W_A, C1_05990C_A, C1_06000W_A, C1_06320W_A, C1_06350W_A, C1_06600W_A, C1_06660W_A,
C1_07980C_A, C1_07990C_A, NUO4, OSH2, C1_08240C_A, C1_08350C_A, C1_08490W_A, YPK1, C1_08610C_A, C1_08700W_A, C1_09020W_A, C1_09440W_A, C1_09570W_A, C1_09610W_A, CUB1, C1_10060C_A, C1_10170W_A, C1_10230C_A, C1_10360C_A, TCB1, C1_10840C_A, C1_11200W_A, C1_11270W_A, C1_11280W_A, C1_11670W_A,
C1_11690W_A, CWP419, C1_13030C_A, CGA1, ZMS1, C1_14050C_A, C1_14060W_A, C1_14320C_A, C2_00360C_A, C2_00390C_A, C2_00400C_A, C2_00600C_A, C2_00740C_A, C2_00760C_A, C2_00770W_A, C2_01220W_A, ENT2, C2_01660C_A, C2_01680C_A, C2_01690W_A, C2_01870C_A, ZRT3, C2_02190C_A, C2_02310W_A, C2_02390W_A,
C2_02490C_A, C2_02550C_A, C2_02580W_A, C2_02960C_A, C2_03110W_A, C2_03140C_A, C2_03500W_A, C2_03530W_A, C2_03550C_A, C2_04000C_A, TIF33, C2_04400W_A, C2_04500W_A, C2_04670W_A, C2_04780W_A, C2_04850C_A, C2_04870C_A, C2_05380W_A, C2_05760C_A, C2_05770W_A, C2_05810W_A, C2_05860C_A, YHC1, C2_06570C_A, SKY2,
C2_07270W_A, C2_07370W_A, C2_07410W_A, C2_07440C_A, C2_07550W_A, C2_07630C_A, C2_07640W_A, C2_07740W_A, C2_07860W_A, C2_07870C_A, C2_08020C_A, C2_08200W_A, C2_08650W_A, C2_08950W_A, C2_08960C_A, C2_09070C_A, C2_09510C_A, C2_09590C_A, C2_09600C_A, C2_09820W_A, C2_09830C_A, C2_09980W_A, C2_10050W_A, C2_10070W_A, C2_10810W_A,
C3_00100W_A, C3_00230C_A, EIS1, C3_00940W_A, C3_01100W_A, C3_01130C_A, C3_01340W_A, C3_01610W_A, PAL1, C3_01900C_A, C3_01970C_A, C3_02140C_A, STH1, C3_02750W_A, C3_02850C_A, DNF1, C3_03370C_A, C3_03410C_A, C3_03460C_A, C3_03760W_A, C3_03840C_A, QCR6, C3_04150W_A, C3_04210W_A, C3_04410C_A,
C3_05360C_A, C3_05410W_A, HAL3, C3_06110C_A, C3_06550C_A, C3_06560W_A, TAF12, C3_07280C_A, C4_00070C_A, C4_00420C_A, C4_01020C_A, C4_01290W_A, C4_01300W_A, C4_01340W_A, C4_01720C_A, C4_01830C_A, C4_01840C_A, C4_02330C_A, C4_02620C_A, C4_02960W_A, C4_03000C_A, MGM1, C4_03050C_A, DNF3, C4_03290W_A,
C4_03680C_A, C4_03690C_A, C4_03700W_A, C4_03720C_A, SAK1, C4_04800W_A, C4_04860W_A, C4_04870C_A, C4_05260W_A, C4_05440C_A, C4_05590W_A, SEG1, C4_05900C_A, C4_06090C_A, NUM11, C4_06670W_A, C4_06680C_A, C4_06710W_A, C4_06730C_A, C4_06940C_A, C4_06960W_A, C4_07060W_A, C4_07080C_A, C5_00100C_A, C5_00150C_A,
C5_00390C_A, C5_00400C_A, DNF2, C5_00790C_A, C5_00800C_A, C5_01960C_A, SRG1, RUT1, C5_03150W_A, C5_03550W_A, C5_04050W_A, C5_04470C_A, C5_04640C_A, C5_04920C_A, COR1, C5_05440C_A, C6_00250W_A, C6_00930C_A, C6_01360W_A, C6_01450C_A, C6_01560W_A, C6_02030C_A, SLM2, C6_02790C_A, C6_03180C_A,
EMF1, C6_03320W_A, C6_03330C_A, C6_03370W_A, C6_03540W_A, C6_03550C_A, C6_04100W_A, C6_04250W_A, C7_00270W_A, C7_00350C_A, C7_00770W_A, C7_00830C_A, C7_00880C_A, C7_01010W_A, MSC3, C7_01510W_A, C7_02160W_A, C7_02530C_A, C7_03280C_A, C7_03480W_A, C7_03620C_A, C7_03730C_A, C7_04310C_A, CAM1-1, CAP1,
CAS4, CAT1, CAT8, CBF1, CCC1, CCP1, CDC14, CDC39, CDC4, CDC5, CDC60, CDC68, CDR4, CEF3, CFL4, CHC1, CHK1, CHS1, CHT2, CHT3, CIRT4B, COX13, COX4, COX5, COX6,
COX9, CPA2, CPH2, CRM1, CRZ1, CR_00230W_A, CR_00350W_A, VHR1, CR_01130W_A, CR_01170W_A, CR_01300W_A, CR_01420W_A, CR_02060W_A, FRK1, CR_02430C_A, CR_02510W_A, CR_02680W_A, CR_02800C_A, CR_02880W_A, CR_03250C_A, CR_03260W_A, CR_03320C_A, CR_03530W_A, CR_03710C_A, ARP5,
CR_04500C_A, INO80, CR_04820W_A, CR_04860C_A, CR_05210W_A, CR_05540C_A, MDM36, CR_06060W_A, CR_06140W_A, CR_06500C_A, CR_06510W_A, ICE2, CR_06650C_A, CR_06770C_A, CR_06790C_A, CR_07080W_A, CR_07120C_A, CR_07480W_A, CR_07740W_A, CR_07780W_A, CR_07830C_A, CR_08000C_A, CR_08410W_A, CR_08830W_A, CR_08880C_A,
CR_08900C_A, CR_09140C_A, CR_09150W_A, CR_09440C_A, CR_09580C_A, CR_09590W_A, CR_09610C_A, CR_09620C_A, CR_09670C_A, CR_09990W_A, CR_10140W_A, CR_10230W_A, CR_10420W_A, BPL1, CR_10630W_A, CSA1, CSC25, CSP37, CST20, CTA2, CTA24, CTA9, CTM1, CTN1, CTN3,
CTR1, CUE5, CWH8, CWT1, CYB2, CYC1, CYR1, CYT1, DAG7, DAK2, DAL52, DBF2, DCK1, DDR48, DED81, DLD1, DNM1, DOT5, DPS1-1, DQD1, DSE1, DYN1, ECM14, ECM17, ECM21,
ECM33, ECM38, ECM4, ECM42, EFB1, EFT2, ENA21, ENG1, EPL1, FAB1, FDH1, FDH3, FESUR1, FET99, FGR14, FGR23, FGR41, FKH2, FLC2, FLU1, FMA1, FMO1, FMP27, FMP45, FRS1,
FTR2, FUM12, FUN12, FZO1, GAC2, GAD1, GAL10, GAL4, GCA1, GCA2, GCN1, GCN4, GDB1, GDS1, GDT1, GIR2, GLK1, GLK4, GLR1, GLT1, GLY1, GOR1, GPD2, GPH1, GPM2,
GPX1, GRS1, GSC1, GSY1, GTT11, GTT12, GYP7, HAM1, HAP41, HEM13, HEM2, HGT10, HGT14, HGT17, HGT19, HGT4, HGT5, HGT6, HGT8, HHF1, HHF22, HHO1, HHT1, HHT2, HHT21,
HIP1, HIS1, HIS3, HIS4, HIS5, HIS7, HMO1, HMS1, HMX1, HNM1, HOM2, HOM6, HPD1, HRK1, HSM3, HSP104, HSP12, HSP21, HSP70, HSP78, HTA1, HTA2, HTA3, HTB1, HYR3,
HYU1, IDH1, IDH2, IDP1, IFE2, IFF3, IFG3, IFH1, IFR2, IFU5, IHD1, ILS1, ILV1, ILV2, ILV3, ILV5, ILV6, IMH3, IML1, INO1, INT1, IQG1, IRA2, IRE1, ISA1,
IST2, ITR1, ITS1, ITS2, JEN2, KEM1, KGD1, KGD2, KIN2, KIS2, KNS1, KOG1, KRS1, KSP1, LEM3, LEU1, LEU2, LEU4, LEU42, LIG1, LPD1, LPI9, LYS1, LYS12, LYS2,
LYS22, LYS4, LYS9, MAF1, MCA1, MCD1, MCM1, MCR1, MDG1, MDH1, MDH1-1, MDM34, MDN1, MDS3, MES1, MET1, MET13, MET2, MET28, MET3, MET4, MHP1, MIF2, MIR1, MIS11,
MLP1, MLT1, MNL1, MNN12, MNN4, MNR2, MOH1, MPS1, MRS7, MSB2, MSH6, MSN4, MSN5, MVB12, MXR1, MYO5, NBP2, NCE102, NDE1, NDH51, NHP6A, NIT3, NOT3, NRM1, NSP1,
NUC2, NUO2, OLE1, OP4, ORF298, ORM1, OSM1, OSM2, PAN1, PCL5, PCL7, PCT1, PDK2, PET9, PFK1, PFK2, PGA17, PGA25, PGA38, PGA4, PGA54, PGA55, PGA59, PGA6, PGA7,
PGI1, PHO87, PHR3, PIL1, PKC1, PKH2, PLB3, PLB5, PLC2, PLD1, PNG2, POL2, PRO2, PRP8, PSA2, PSD2, PST1, PST2, PTC5, PTK2, PTP2, PTP3, PYC2, QCR2, QCR7,
QCR9, QDR3, RAD16, RAD32, RBE1, RBR1, RBR3, RBT4, RBT5, RDN18, RDN25, RDN58, REG1, RER2, RGA2, RGT1, RHR2, RIA1, RIB1, RIM15, RIP1, RKI1, RNR1, RNR21, ROM2,
RPA190, RPG1A, RPL12, RPL3, RPL4B, RPO21, RPP0, RPS20, RPS21, RPS3, RSN1, RTG1, RTS1, RVS162, SAC7, SAL6, SAM2, SCS7, SCT1, SDH12, SDH2, SDS24, SEC7, SEO1, SER1,
SER33, SGA1, SHA3, SIN3, SIP5, SIS1, SIZ1, SKN2, SKO1, SLA1, SLA2, KER1, SLR1, SMI1, SNF1, SNF2, SNF4, SNO1, SNT1, SNZ1, SOD2, SOU1, SOU2, SPA2, SPE1,
SPO72, SPO75, SPT23, SPT5, SPT6, SRB9, SRP40, SSB1, STB3, STB5, STP2, STR2, STT4, SUB2, SUN41, SUP35, SUR7, SVF1, SWE1, SWI1, SWR1, TAF14, TAR1, TEF2, TEL1,
TEM1, TES15, TFS1, THI13, THR4, TIF, TKL1, TNA1, TOM1, TOM70, TOR1, TOS1, TPO3, TPS1, TPS2, TPS3, TRA1, TRP2, TRP3, TRP4, TRP5, TRY4, TUP1, TUS1, UBA1,
UBC8, UBR1, UCF1, UFE1, UGP1, UGT51C1, URA2, UTP20, UTP21, VAC7, VAC8, VAS1, VPH1, VPS13, VPS27, VTC4, VTI1, WHI3, WOR3, WSC4, XYL2, YAK1, YBP1, YCF1, YCK2,
YCP4, YHB4, YHM1, YIM1, YKE2, YMX6, YOR1, YPT52, YWP1, ZCF21, ZCF25, ZCF29, ZCF6, ZDS1, ZRT101

RNA-seq analysis - TF Over-expression vs WT (indirect evidence; PMID 34781731). Strain SC5314. Condition: Grown in YNB medium at 30 ºC for 6h in a shaker with 220 rpm. Transcription factor gene overexpression. Genes negatively regulated (1264):
AAF1, AAT1, AAT21, ABC1, ABP1, ACB1, ACO1, ADAEC, ADE12, ADH1, ADH2, ADH3, ADH5, ADK1, ADP1, ADR1, AFT2, AGO1, AGP3, AHP1, AHP2, AHR1, ALD5, ALI1, ALK2,
ALK8, ALS3, ALS6, ALS7, AMS1, ANT1, AOX1, APE2, APG7, APR1, ARA1, ARC40, ARD, ARE2, ARF1, ARG3, ARL3, ARO10, ASE1, ASK1, ASR1, ASR2, ASR3, ATC1, ATG9,
ATO1, ATO2, ATP1, ATP14, ATP17, ATP19, ATP2, ATP3, ATP4, AUT7, AVT4, AVT7, AYR1, AYR2, BGL2, BLP1, BMT4, BMT7, BMT8, BRG1, BRN1, BUB1, BUD6, C1_00020C_A, C1_00030C_A,
C1_00310W_A, C1_00420W_A, ATG18, C1_00510W_A, C1_00790W_A, C1_00880W_A, C1_01040W_A, KRP1, C1_01210W_A, C1_01220C_A, C1_01300W_A, C1_01360C_A, HOT1, C1_01460W_A, C1_01470W_A, C1_01490W_A, C1_01610C_A, C1_01620C_A, C1_01630W_A, C1_01840C_A, C1_01930W_A, C1_02040C_A, C1_02060W_A, C1_02100W_A, C1_02160W_A,
C1_02270C_A, C1_02320C_A, PMP5, C1_02720W_A, RSC2, C1_02780W_A, C1_02800W_A, TCB3, C1_03120W_A, C1_03150C_A, C1_03170C_A, C1_03240W_A, C1_03400W_A, C1_03410W_A, C1_03430W_A, SIP3, C1_03510C_A, C1_03660W_A, C1_03720C_A, C1_04150C_A, C1_04180W_A, C1_04200C_A, C1_04220C_A, C1_04460C_A, C1_04470C_A,
C1_04560W_A, C1_04590W_A, NEO1, C1_04860W_A, C1_04910C_A, C1_04940C_A, C1_05120W_A, C1_05160C_A, C1_05320C_A, C1_05330C_A, C1_05440C_A, C1_05450W_A, C1_05490C_A, C1_05900W_A, C1_05920W_A, C1_06120C_A, C1_06660W_A, C1_06670W_A, C1_06910C_A, C1_07210C_A, C1_07220W_A, C1_07440W_A, C1_07640C_A, C1_07810C_A, C1_07820W_A,
C1_07990C_A, C1_08040W_A, OSH2, C1_08240C_A, C1_08390C_A, C1_08530W_A, YPK1, C1_08680C_A, C1_08700W_A, C1_08760W_A, C1_08770W_A, C1_08800W_A, C1_09000W_A, C1_09020W_A, C1_09060C_A, C1_09220W_A, C1_09340C_A, C1_09440W_A, C1_09610W_A, CUB1, C1_10090C_A, C1_10110W_A, C1_10120C_A, C1_10190W_A, C1_10280C_A,
C1_10310W_A, C1_10320W_A, C1_10340W_A, TCB1, C1_10730W_A, C1_10920W_A, C1_11140W_A, C1_11200W_A, C1_11270W_A, C1_11280W_A, C1_11320C_A, C1_11670W_A, YSF3, C1_11850W_A, C1_11920W_A, C1_12140W_A, C1_12660W_A, C1_12740W_A, C1_12880C_A, C1_12920C_A, C1_13130C_A, C1_13240W_A, CGA1, C1_13690C_A, C1_13770C_A,
SMF13, APL1, C1_14060W_A, C1_14200W_A, C1_14250C_A, C1_14550C_A, C1_14560C_A, C2_00090W_A, C2_00190C_A, C2_00230W_A, C2_00270C_A, C2_00280C_A, C2_00360C_A, C2_00510W_A, C2_00540W_A, C2_00630C_A, C2_00640W_A, C2_00730C_A, C2_00740C_A, C2_00760C_A, C2_00770W_A, C2_01160W_A, C2_01190C_A, ENT2, C2_01650W_A,
C2_01660C_A, C2_01680C_A, C2_02050C_A, C2_02220C_A, C2_02410W_A, C2_02490C_A, C2_02500W_A, C2_02550C_A, C2_02570W_A, C2_02670C_A, ECS3, C2_02800W_A, C2_02960C_A, C2_03020C_A, C2_03110W_A, C2_03140C_A, C2_03170W_A, C2_03290W_A, C2_03360W_A, C2_03490C_A, C2_03500W_A, C2_03530W_A, C2_03570C_A, C2_03700W_A, C2_03760C_A,
C2_03890W_A, C2_04130W_A, C2_04170C_A, C2_04480W_A, C2_04830W_A, C2_04850C_A, C2_05130W_A, C2_05170W_A, C2_05380W_A, C2_05580W_A, C2_05640W_A, C2_05760C_A, C2_05770W_A, C2_05810W_A, C2_05820W_A, C2_05860C_A, C2_05980C_A, C2_05990C_A, C2_06320W_A, SKY2, C2_06630C_A, C2_06740W_A, C2_06890C_A, C2_07140W_A, C2_07240C_A,
C2_07270W_A, C2_07370W_A, C2_07410W_A, C2_07540W_A, C2_07550W_A, C2_07630C_A, C2_07760W_A, C2_07840W_A, C2_08020C_A, C2_08060W_A, C2_08170W_A, C2_08200W_A, C2_08260W_A, C2_08330W_A, C2_08450W_A, C2_08620W_A, C2_08700C_A, C2_08850C_A, C2_08960C_A, C2_09590C_A, C2_09600C_A, C2_09820W_A, C2_09960W_A, C2_09970C_A, C2_09980W_A,
C2_10000C_A, C2_10050W_A, C2_10160W_A, C2_10470C_A, C2_10650W_A, C2_10670W_A, C2_10680W_A, C3_00010C_A, C3_00030C_A, C3_00210C_A, C3_00230C_A, C3_00300W_A, C3_00360W_A, C3_00400C_A, C3_00660W_A, EIS1, C3_00910W_A, C3_00940W_A, C3_01060W_A, C3_01260C_A, C3_01420C_A, C3_01590W_A, C3_01670W_A, C3_01900C_A, C3_01940C_A,
C3_02090C_A, C3_02120W_A, C3_02140C_A, C3_02360C_A, C3_02410C_A, C3_02620C_A, C3_02870C_A, C3_02920W_A, C3_02990C_A, C3_03020W_A, C3_03070W_A, C3_03100C_A, C3_03110W_A, DNF1, C3_03410C_A, C3_03430C_A, C3_03440C_A, C3_03460C_A, C3_03510C_A, C3_03570C_A, C3_03740W_A, C3_03760W_A, QCR6, C3_04120C_A, C3_04130W_A,
C3_04150W_A, C3_04210W_A, C3_04230W_A, C3_04330C_A, C3_04360W_A, C3_04410C_A, C3_04420W_A, C3_04650W_A, C3_04970C_A, C3_05060W_A, C3_05080W_A, C3_05090C_A, C3_05110W_A, C3_05150W_A, C3_05250C_A, C3_05360C_A, C3_05380W_A, C3_05410W_A, C3_05450C_A, C3_05460W_A, C3_05990C_A, C3_06040W_A, C3_06170C_A, C3_06290W_A, C3_06440W_A,
C3_06490W_A, C3_06550C_A, C3_06560W_A, TAF12, C3_06860C_A, C3_06940W_A, C3_07110W_A, C3_07330W_A, C3_07350W_A, C3_07430W_A, C3_07450C_A, C3_07460W_A, C3_07670W_A, C3_07840C_A, C4_00100C_A, C4_00170W_A, C4_00260W_A, C4_00320C_A, C4_00420C_A, C4_00580W_A, C4_00590C_A, C4_01230C_A, C4_01290W_A, C4_01760W_A, C4_01830C_A,
C4_01840C_A, C4_01910W_A, C4_02160C_A, C4_02170C_A, C4_02190C_A, C4_02210W_A, HQD2, C4_02330C_A, C4_02340W_A, C4_02400C_A, C4_02620C_A, C4_02690W_A, C4_02860W_A, C4_02920W_A, C4_02930W_A, C4_03000C_A, MGM1, C4_03050C_A, C4_03090W_A, C4_03190W_A, C4_03320W_A, AIF1, C4_03560W_A, C4_03600C_A, C4_03700W_A,
C4_03710C_A, C4_03720C_A, C4_04160W_A, C4_04250W_A, C4_04400C_A, SAK1, C4_04510W_A, C4_04620C_A, C4_04650W_A, C4_04980W_A, C4_05080C_A, PIS1, C4_05250W_A, C4_05440C_A, C4_05590W_A, SEG1, C4_05640C_A, C4_05800C_A, C4_05900C_A, NUM11, C4_06420W_A, TCA17, C4_06470W_A, C4_06650W_A, C4_06660W_A,
C4_06690C_A, C4_06710W_A, C4_06730C_A, MNN46, C4_07240W_A, C5_00100C_A, C5_00140C_A, C5_00230C_A, EIP1, C5_00380W_A, DNF2, C5_00580W_A, C5_00750C_A, C5_00760W_A, C5_00790C_A, C5_00920W_A, C5_01420W_A, C5_01440C_A, C5_01890W_A, C5_02110W_A, C5_02220C_A, C5_02330W_A, SRG1, C5_02480W_A, C5_02500C_A,
C5_02510C_A, C5_02520W_A, C5_02690W_A, C5_02920W_A, C5_03000C_A, RUT1, C5_03260C_A, C5_03480C_A, C5_03490C_A, C5_03510C_A, C5_03960W_A, C5_04050W_A, C5_04150C_A, C5_04170W_A, C5_04180W_A, C5_04260W_A, C5_04380C_A, C5_04410C_A, C5_04470C_A, C5_04640C_A, C5_04870W_A, C5_04950C_A, C5_04960W_A, C5_05070W_A, COR1,
C5_05440C_A, C6_00210W_A, C6_00240C_A, C6_00250W_A, C6_00260W_A, C6_00270W_A, C6_00310W_A, C6_00400C_A, C6_00560W_A, C6_00700C_A, C6_00710W_A, C6_00730W_A, C6_00760W_A, GPX31, C6_00890W_A, C6_00930C_A, C6_01200W_A, C6_01210W_A, C6_01300W_A, C6_01450C_A, C6_01490C_A, C6_01850W_A, C6_01940W_A, C6_02020C_A, C6_02030C_A,
CMI1, C6_02480W_A, C6_02530C_A, C6_02560W_A, C6_02640C_A, C6_02650C_A, C6_02660C_A, C6_02720C_A, C6_02760W_A, C6_02790C_A, C6_02930W_A, C6_02970C_A, C6_03050C_A, C6_03180C_A, C6_03240W_A, C6_03290W_A, C6_03330C_A, C6_03360C_A, C6_03520C_A, C6_03600C_A, C6_03620C_A, C6_03780C_A, C6_03820C_A, C6_03880W_A, C6_04080W_A,
C6_04120C_A, C6_04340W_A, C6_04420W_A, C6_04470C_A, C6_04650W_A, C7_00150W_A, C7_00420C_A, C7_00610C_A, C7_00760C_A, C7_00770W_A, C7_00810W_A, C7_00840C_A, C7_00880C_A, C7_01040C_A, C7_01050W_A, MSC3, C7_01740C_A, NSL1, C7_01940C_A, C7_01950W_A, C7_01960W_A, C7_02010C_A, C7_02170C_A, C7_02370W_A, C7_02630W_A,
C7_03030W_A, C7_03280C_A, C7_03480W_A, C7_03620C_A, C7_03780C_A, C7_03820C_A, C7_03860W_A, C7_04240C_A, C7_04280C_A, CAP4, CAR1, CAR2, CAT1, CBF1, CCP1, CCR4, CDC14, CDC15, CDC19, CDC5, CDC55, CDH1, CDR4, CEK1, CFL4,
CHK1, CHL4, CHO1, CHS1, CHT2, CHT3, CIP1, CIRT4B, CIS2, CKA1, CLB4, CMD1, CMK2, COF1, COX13, COX4, COX6, COX8, COX9, CPH1, CPH2, CRG1, CRH12, CRK1, CRP1,
CRZ2, CR_00110W_A, CR_00220W_A, CR_00230W_A, CR_00350W_A, CR_00470W_A, CR_00530W_A, CR_00600C_A, CR_01090W_A, CR_01320C_A, NNF1, CR_01420W_A, CR_01770C_A, CR_02260C_A, CR_02270C_A, CR_02390W_A, CR_02460W_A, CR_02510W_A, CR_02670C_A, CR_02680W_A, CR_02780W_A, CR_02800C_A, CR_02880W_A, CR_02960W_A, CR_03000C_A,
CR_03020C_A, DOM34, CR_03260W_A, CR_03310C_A, CR_03410W_A, CR_03530W_A, CR_03580C_A, CR_03620C_A, CR_03700C_A, CR_03780C_A, CR_03860C_A, CR_04450C_A, CR_04500C_A, CR_04730W_A, CR_04860C_A, CR_04870C_A, CR_05030W_A, CR_05460W_A, CR_05480W_A, CR_05680C_A, CR_05710C_A, MDM36, CR_05750W_A, CR_05840W_A, CR_05860W_A,
CR_05900W_A, CR_06170W_A, HRD1, CR_06510W_A, ICE2, CR_06650C_A, CR_06690C_A, CR_06780W_A, CR_06790C_A, CR_06820W_A, ORC5, CR_07140C_A, CR_07160C_A, CR_07170W_A, CR_07230W_A, CR_07250C_A, CR_07350W_A, CR_07480W_A, CR_07780W_A, CR_07820W_A, CR_07910C_A, CR_08310C_A, CR_08440W_A, CR_08550W_A, CR_08670C_A,
CR_08710W_A, CR_08880C_A, CR_08900C_A, CR_08920W_A, SLP3, CR_09010C_A, CR_09140C_A, CR_09150W_A, CR_09410W_A, CR_09440C_A, STU2, CR_09670C_A, CR_09700W_A, CR_10200W_A, CR_10230W_A, CR_10420W_A, CR_10500C_A, CR_10600C_A, CR_10640W_A, CR_10770W_A, CSA1, CSP37, CST20, CTA2, CTA24,
CTA3, CTA9, CTM1, CUE5, CUP2, CYS3, CYT1, CZF1, DAD3, DAG7, DAL52, DAL8, DAM1, DAO1, DAP2, DBP7, DDI1, DDR48, DEF1, DIP5, DIT2, DLD1, DNM1, DOG1, DOT5,
EAF6, EAP1, EBP7, ECI1, ECM14, ECM331, ECM38, ECM4, EGD2, EHD3, ENO1, EPL1, ERG3, ERG4, ERG5, ESA1, ESP1, EXO70, FAA2, FAA2-3, FAT1, FAV2, FAV3, FBA1, FBP1,
FCA1, FDH1, FESUR1, FET99, FGR15, FGR17, FGR22, FGR27, FGR3, FGR34, FGR41, FGR47, FGR50, FHL1, FLC2, FLC3, FLO8, FLU1, FMA1, FMO1, FMP27, FMP45, FOX2, FOX3, FRE9,
FRP1, FRP3, FRP5, FRP6, FUM11, FUM12, FUN31, GAC2, GAD1, GAL1, GAL10, GAL102, GAL4, GAL7, GCA1, GCA2, GCF1, GCY1, GDB1, GDH2, GDT1, GGA2, GIT1, GIT4, GLC3,
GLG2, GLK1, GLK4, GLO1, GLR1, GND1, GNP1, GPH1, GPM1, GPM2, GPR1, GRE3, GRP2, GST2, GST3, GSY1, GTT11, GTT12, GYP1, GYP8, HAP42, HAT1, HBR2, HEM2, HEX1,
HGT10, HGT13, HGT17, HGT19, HGT2, HGT20, HGT3, HGT4, HGT5, HGT6, HHF1, HHF22, HHO1, HHT2, HHT21, HIR1, HLJ1, HMO1, HMX1, HNM1, HOF1, HPA2, HPD1, HRT2, HSP104,
HSP12, HSP70, HSP78, HTA1, HTA2, HTA3, HTB1, HXK2, HXT5, HYR3, HYU1, IDH1, IDH2, IDP2, IFD3, IFE2, IFF4, IFI3, IFR1, IFR2, IFU5, IHD1, INO1, INO2, INP51,
INT1, IPK1, IPP1, IRE1, ISU1, ITR1, ITS2, JEN1, KAR9, KGD1, KGD2, KIN2, KIP1, KIS2, KNS1, KRE9, LAG1, LAP3, LAP41, LAT1, LEM3, LEU5, LIG4, LIP4, LPD1,
LPG20, LRO1, LSC1, LSC2, LYS14, LYS143, MAF1, MBP1, MCA1, MCM1, MCR1, MDG1, MDH1, MDH1-1, MDH1-3, MDM34, MDS3, MET3, MEU1, MHP1, MIA40, MIH1, MIT1, MLH3, MLP1,
MNL1, MNN12, MNN13, MNN15, MNN4, MNN45, MNR2, MOB1, MP65, MRF1, MSB2, MSN5, MSO1, MTW1, MUM2, MXR1, NAG6, NBN1, NCE102, NDE1, NDH51, NGG1, NGT1, NHP6A, NHX1,
NIT2, NPR1, NSP1, NTH1, NUC2, NUF2, NUO2, NUP159, NUP49, NUP82, OAC1, OBPA, OLE1, OPT1, OPT2, OPT3, OPT8, ORF298, OSM1, OXR1, OYE22, PAD1, PAN3, PAP1, PCK1,
PCL7, PCT1, PDA1, PDB1, PDC11, PDC12, PDK2, PDR16, PDX1, PEP3, PEX13, PEX17, PEX22, PEX5, PFK1, PFK2, PFK26, PFY1, PGA14, PGA23, PGA33, PGA4, PGA43, PGA55, PGA57,
PGA58, PGA59, PGA62, PGA7, PGI1, PGK1, PGM2, PHB2, PHO112, PHO86, PHR3, PIL1, PIR1, PKC1, PKH2, PKH3, PLB3, PLB5, PLC2, PLD1, PNG2, POL93, POR1, POS5, POT1,
POT1-2, POX1, POX1-3, POX18, PPG1, PPH21, PRA1, PRB1, PRC2, PRP22, PSA2, PSD2, PST1, PST2, PST3, PTC1, PTC4, PTC5, PTC6, PTC7, PTK2, PTP1, PTP2, PTP3, PTR22,
PUP2, PUT1, PUT2, PXA1, PXP2, QCR2, QCR7, QDR3, RAD14, RAD2, RAD23, RAD32, RAD54, RAP1, RBD1, RBF1, RBR1, RBR3, RBT4, RBT5, RCK2, RDN25, RDN58, RFG1, RGT1,
RHO2, RHR2, RIB1, RIM11, RIM15, RIP1, ROA1, ROT2, RPN1, RPR1, RPT5, RRNL, RRNS, RSN1, RTA2, RTA3, RTG1, RTS1, RXT3, SAC6, SAC7, SAM51, SAP1, SAP99, SBP1,
SCT2, SDH2, SEC10, SEC2, SEC3, SEC4, SEC7, SEF2, SEO1, SET3, SFI1, SGA1, SGT2, SIS1, SKN2, SKO1, SLA1, KER1, SLR1, SMI1, SMP2, SNF2, SNG4, SNL1, SOD1,
SOD2, SOD4, SOL3, SOU1, SOU2, SPC34, SPO72, SPS20, SPT10, SPT23, SPT6, SRP101, SRT1, SSD1, SSK1, SSN6, SSR1, SSY5, STD1, STP1, STP2, STP4, SUA71, SUA72, SUR7,
SVF1, SWE1, SWI1, TAF14, TAF145, TAF60, TAL1, TAR1, TCC1, TDH3, TEC1, TES15, TFS1, THI13, TIP1, TKL1, TLO9, TPI1, TPO2, TPO4, TPS1, TPS2, TPS3, TRP99, TRX2,
TRY4, TRY5, TSM1, TTR1, TUB1, UBA1, UBC8, UBP13, UCF1, UGA1, UGA2, UGP1, UGT51C1, UME1, UPC2, USO5, VAM3, VCX1, VID27, VMA5, VMA8, VPH1, VPS13, VPS15, VPS21,
VPS23, VPS4, WAR1, WH11, WHI3, WOR3, WOR4, WSC2, WSC4, XKS1, XYL2, YAF9, YAK1, YCP4, YDC1, YHB1, YHB4, YIM1, YKE2, YMX6, YOR1, YPD1, YPT72, YSA1, YWP1,
ZCF10, ZCF11, ZCF13, ZCF15, ZCF16, ZCF21, ZCF22, ZCF25, ZCF31, ZCF38, ZCF9, ZNC1, ZSF1, ZWF1

RNA-seq analysis - WT vs TF Deletion (indirect evidence; PMID 34781731). Strain SC5314. Condition: Grown in YNB medium at 30 ºC for 6h in a shaker with 220 rpm. Transcription factor gene deletion. Genes negatively regulated (838):
AAH1, AAT1, AAT21, ABC1, ACH1, ACS1, ACS2, ADE1, ADE12, ADE13, ADH1, ADH3, ADH5, ADP1, ADR1, AFG1, AFG3, AFT2, AGO1, AGP3, AHP1, ALD6, ALS7, ALT1, AMS1,
APG7, AQY1, ARG4, ARO1, ARO2, ARO3, ARO4, ARO8, ASH1, ASN1, ASR2, ASR3, ATC1, ATF1, ATG1, ATG15, ATG9, ATM1, ATO1, ATO2, AUT7, AXL1, AYR2, BAT21, BAT22,
BBC1, BCR1, BEM1, BFA1, BIO2, BIO32, BLM3, BLP1, BNI1, BOI2, BPH1, BUB1, BUD2, BUL1, C1_00190C_A, C1_00540C_A, C1_00880W_A, C1_00920W_A, GAC1, C1_01360C_A, C1_01490W_A, C1_01540W_A, C1_01590C_A, C1_01610C_A, C1_01620C_A,
C1_01630W_A, C1_01710W_A, C1_01720C_A, C1_01840C_A, C1_01850C_A, C1_01890C_A, C1_01930W_A, C1_02100W_A, ATG5, C1_02320C_A, MNN44, C1_02970W_A, C1_03120W_A, C1_03150C_A, C1_03330C_A, C1_03940W_A, IFD1, C1_04180W_A, C1_04640W_A, C1_04840C_A, C1_04960C_A, C1_05160C_A, C1_05250W_A, C1_05370C_A, C1_05440C_A,
C1_05450W_A, C1_05520W_A, C1_05980W_A, C1_05990C_A, C1_06410W_A, C1_06660W_A, C1_06870C_A, C1_07220W_A, C1_07390W_A, C1_07440W_A, C1_08340C_A, YPK1, C1_08700W_A, C1_09000W_A, C1_09070W_A, C1_09110W_A, C1_09300C_A, C1_09310C_A, C1_09340C_A, C1_09440W_A, C1_09610W_A, C1_09650W_A, C1_09780C_A, CUB1, C1_10060C_A,
C1_10170W_A, C1_10230C_A, C1_10350C_A, TCB1, C1_11080W_A, C1_11200W_A, C1_11280W_A, C1_11610C_A, C1_11670W_A, C1_11690W_A, C1_11850W_A, C1_12400C_A, C1_12430W_A, C1_12710C_A, C1_12740W_A, C1_12830C_A, C1_12860C_A, C1_12880C_A, C1_13100W_A, C1_13240W_A, C1_13270W_A, C1_13430C_A, C1_13590W_A, SMF13, ZMS1,
C1_14060W_A, C1_14180W_A, C1_14320C_A, C2_00390C_A, C2_00640W_A, C2_00740C_A, C2_00760C_A, C2_01310W_A, C2_01660C_A, C2_01680C_A, C2_01920C_A, VAM6, C2_02500W_A, C2_02550C_A, C2_02580W_A, BNA32, C2_02840C_A, BNA31, C2_03140C_A, C2_03500W_A, C2_03760C_A, C2_03780C_A, C2_03910C_A, SNF6, RIM111,
C2_04400W_A, C2_04620W_A, C2_04780W_A, C2_05330C_A, C2_05770W_A, C2_05820W_A, C2_05860C_A, C2_05870W_A, SKY2, C2_07270W_A, C2_07370W_A, C2_07580W_A, C2_07640W_A, C2_07760W_A, C2_07860W_A, C2_08260W_A, C2_08330W_A, C2_08450W_A, C2_08620W_A, C2_08690C_A, C2_08700C_A, C2_08740W_A, C2_08850C_A, C2_08920W_A, C2_08990C_A,
C2_09590C_A, C2_09650W_A, C2_09670C_A, C2_09820W_A, C2_09980W_A, C2_10050W_A, C2_10170C_A, C2_10470C_A, C2_10870W_A, C3_00360W_A, C3_00380C_A, C3_00570C_A, C3_00910W_A, C3_00940W_A, C3_01100W_A, C3_01130C_A, C3_01340W_A, C3_01690W_A, PAL1, PMP3, C3_01950C_A, C3_02630C_A, C3_02750W_A, C3_02850C_A, C3_03370C_A,
C3_03740W_A, C3_03760W_A, C3_03930W_A, C3_04330C_A, C3_04410C_A, C3_04790W_A, C3_04920C_A, C3_04970C_A, C3_05060W_A, C3_05250C_A, C3_05360C_A, C3_05410W_A, HAL3, C3_06490W_A, C3_06550C_A, C3_06560W_A, C3_06710W_A, TAF12, C3_06860C_A, C3_07070C_A, C3_07110W_A, C3_07120W_A, C3_07370W_A, C4_00070C_A, C4_00420C_A,
C4_00920C_A, C4_00950C_A, C4_01020C_A, C4_01290W_A, C4_01300W_A, C4_01340W_A, ATG11, HQD2, C4_02330C_A, C4_02340W_A, C4_02740W_A, C4_02770C_A, C4_02860W_A, C4_02920W_A, C4_02930W_A, C4_03000C_A, MGM1, C4_03050C_A, C4_03600C_A, C4_03680C_A, C4_03690C_A, C4_03700W_A, C4_03760W_A, C4_03810W_A, C4_03850W_A,
C4_03950C_A, C4_03960W_A, C4_04190C_A, C4_04200C_A, C4_04400C_A, C4_04620C_A, C4_04660C_A, C4_04950W_A, C4_05160C_A, C4_05440C_A, SEG1, C4_05810W_A, C4_06470W_A, C4_06660W_A, C4_06670W_A, C4_06710W_A, C4_06730C_A, C4_06940C_A, C4_07080C_A, C5_00750C_A, C5_01260W_A, C5_01420W_A, C5_01530C_A, C5_01960C_A, SRG1,
C5_02520W_A, C5_02690W_A, SNU66, RUT1, C5_03150W_A, C5_03260C_A, C5_03300C_A, C5_03490C_A, C5_03810C_A, C5_03870C_A, C5_03930C_A, C5_03960W_A, C5_03980W_A, C5_04380C_A, C5_04470C_A, C5_04640C_A, C5_04960W_A, C6_00250W_A, C6_00490W_A, C6_00930C_A, C6_01300W_A, C6_01370W_A, C6_01450C_A, C6_01490C_A, C6_01520W_A,
C6_01550C_A, C6_01560W_A, C6_01590W_A, C6_01620W_A, C6_02790C_A, C6_02930W_A, C6_03040C_A, C6_03050C_A, C6_03150C_A, C6_03180C_A, C6_03290W_A, C6_03300C_A, C6_03320W_A, C6_03330C_A, C6_03370W_A, C6_03430C_A, C6_03540W_A, C6_03600C_A, C6_03780C_A, C6_03950C_A, C6_03960W_A, C6_03990C_A, C6_04110W_A, C6_04120C_A, C6_04470C_A,
C7_00200W_A, C7_00240W_A, C7_00260C_A, C7_00350C_A, INP52, C7_00840C_A, C7_00880C_A, KEX1, MSC3, C7_01170C_A, MDM12, C7_01680C_A, MCP1, C7_02170C_A, C7_02220C_A, C7_02370W_A, C7_02530C_A, C7_03280C_A, C7_03310W_A, C7_03560W_A, C7_03730C_A, C7_04090C_A, CAP1, CAT1, CAT8,
